Automatic matches of the figure's words to Homo sapiens gene names (unchecked): CYP27A1, CYP7B1, MAFG

Caption: The pathway is regulated by a feed-forward manner by oxysterols. Cholesterol transport into mitochondria, where CYP27A1 generates oxysterols, is mediated by StarD1 which is induced by the LXR activation. The intercellular oxysterol levels are also controlled by CYP7B1. Insulin signaling pathway is primarily involved in the regulation of CYP7B1. Insulin resistance significantly suppressed CYP7B1 expression. In brain, GH-Stat5 signaling may activate TGR5 to up-regulate expression of CYP7B1. The cold exposure significantly increases Cyp7b1 mRNA and protein expression in mice. In the intestine, conjugated bile acid can be deconjugated by BSH. CDCA (TCDCA) is further bio-transformed (7α-dehydroxylated) to secondary LCA (TLCA). In the cold-mediated Cyp7b1 induction, increased fecal taurine excretion was also observed. Taurine can provide pathobionts in the gut with its’ terminal electron acceptor (SO3 group), allowing for growth and expansion of deltaproteobacteria, Biophila wadsworthia in the gut. In BAT, secondary bile acids activate TGR5 to increase thermogenesis. In the intestinal L cells, secondary bile acids also activate TGR5 to increase cAMP and stimulate GLP-1 secretion. GLP-1 stimulates insulin secretion from β cells to improve insulin sensitivity which in turn enhance the Cyp7b1 induction. In NASH fibrosis, increased CYP7B1 expression has been reported,– suggesting that this mechanism is working for protecting against hepatotoxicity. Although Cyp7b1 is not a direct FXR target gene, induction of FXR-MAFG pathway may account for the repression of Cyp7b1 expression indirectly. Abbreviations: BAT, brown adipose tissue; BSH, bile salt hydrolase; CYP27A1, sterol 27-hydroxylase; CYP7B1, oxysterol 7α-hydroxylase; FXR, farnesoid X receptor; GH, growth hormone; GLP-1, glucagon like peptide-1; LCA, lithocholic acid; LXR, liver X receptor; MAFG, MAF bZIP transcription factor G; Stat5, signal transducer and activator of transcription 5; StarD1, steroidogenic acute regulatory protein; TCDCA, taurochenodeoxycholic acid; TGR5, G protein-coupled bile acid receptor; TLCA, taurolithocholic acid.
Paper: The acidic pathway of bile acid synthesis: Not just an alternative pathway. William M. Pandak, et al. Liver Res. ;3(2):88-98. PMC6996149, F3
Pathway figure: Regulatory factors of the acidic pathway of bile acid synthesis
